Text mining of the figure suggests these Homo sapiens genes: G6PD, GAPDH, LDHA

Caption: Potential targets of glucose metabolism for anticancer therapy. Blocking glucose metabolism serves to inhibit both a major energy source for cancer cells, as well as a major source of reducing equivalents (e.g. NADPH). The major glucose metabolic pathways, and potential drug strategies to target them are shown. Drugs are shown in bold. Abbreviations: HK, hexokinase; 2-DG, 2-deoxyglucose; LND, lonidamide; G6PD, glucose-6-phosphate dehydrogenase; 6-AN, 6-aminonicotinamide; DHEA, dehydroepiandrosterone; PPP, pentose phosphate pathway; GAPDH, glyceraldehyde 3-phosphate dehydrogenase; 3-BrPA, 3-bromopyruvate; LDHA, lactate dehydrogenase A; TCA cycle, tricarboxyclic acid cycle.
Paper: Manipulation of Glucose and Hydroperoxide Metabolism to Improve Radiation Response. John M. Floberg, et al. Semin Radiat Oncol. 2019 Jan;29(1):33-41. PMC6310057, F1
Pathway figure: Potential targets of glucose metabolism for anticancer therapy
